Data on one enzyme class from the literature (BRENDA) (part 3 of 7)
Reaction: 3-dehydroquinate = 3-dehydroshikimate + H2O

Inhibitors (-) (continued):
- (2S)-2-[5-(2,4-dioxo-1,4-dihydroquinazolin-3(2H)-yl)pentyl]-2-hydroxybutanedioic acid (quinazolinedione derivative that disables the catalytic loop plasticity, compound forces the catalytic loop into an inappropriate arrangement for catalysis by strong interactions with the catalytic tyrosine and by expelling the essential arginine out of the active site); Helicobacter pylori [Peon 2017]
- (3R,5R,6R)-3,5,6-trihydroxycyclohex-1-ene-1,3-dicarboxylic acid; Mycobacterium tuberculosis, Streptomyces coelicolor [Toscano 2007]
- (3R,5R,6R)-3,5,6-trihydroxycyclohex-1-ene-1,3-dicarboxylic acid (a competitive inhibitor); Helicobacter pylori, Mycobacterium tuberculosis [Paz 2011]
- (3R,5R,6R)-3-carbamoyl-3,5,6-trihydroxycyclohex-1-enecarboxylic acid; Mycobacterium tuberculosis, Streptomyces coelicolor [Toscano 2007]
- (3S,5R,7R,8S)-5,7,8-trihydroxy-1-oxaspiro[2.5]octane-5-carboxylic acid (time-dependent irreversible inhibitor, % inhibition in 30 min at 0.274 mM); Salmonella enterica subsp. enterica serovar Typhi [Tizon 2015]
- (4R,6R,7S)-2-(1-cyclopropylethyl)-4,6,7-trihydroxy-4,5,6,7-tetrahydro-1-benzothiophene-4-carboxylic acid; Helicobacter pylori, Mycobacterium tuberculosis, Streptomyces coelicolor [Paz 2011]
- (4R,6R,7S)-2-[(1E)-2-cyclopropylprop-1-en-1-yl]-4,6,7-trihydroxy-4,5,6,7-tetrahydro-1-benzothiophene-4-carboxylic acid; Helicobacter pylori, Mycobacterium tuberculosis, Streptomyces coelicolor [Paz 2011]
- (4R,6R,7S)-2-ethenyl-4,6,7-trihydroxy-4,5,6,7-tetrahydro-1-benzothiophene-4-carboxylic acid; Helicobacter pylori, Mycobacterium tuberculosis, Streptomyces coelicolor [Paz 2011]
- (4R,6R,7S)-2-ethyl-4,6,7-trihydroxy-4,5,6,7-tetrahydro-1-benzothiophene-4-carboxylic acid; Helicobacter pylori, Mycobacterium tuberculosis, Streptomyces coelicolor [Paz 2011]
- (4R,6R,7S)-4,6,7-trihydroxy-2-(2-hydroxyethyl)-4,5,6,7-tetrahydro-1-benzothiophene-4-carboxylic acid; Helicobacter pylori, Mycobacterium tuberculosis, Streptomyces coelicolor [Paz 2011]
- (4R,6R,7S)-4,6,7-trihydroxy-2-(prop-2-en-1-yl)-4,5,6,7-tetrahydro-1-benzothiophene-4-carboxylic acid; Helicobacter pylori, Mycobacterium tuberculosis, Streptomyces coelicolor [Paz 2011]
- (4R,6R,7S)-4,6,7-trihydroxy-2-(propan-2-yl)-4,5,6,7-tetrahydro-1-benzothiophene-4-carboxylic acid; Helicobacter pylori, Mycobacterium tuberculosis, Streptomyces coelicolor [Paz 2011]
- (4R,6R,7S)-4,6,7-trihydroxy-2-[(1Z)-prop-1-en-1-yl]-4,5,6,7-tetrahydro-1-benzothiophene-4-carboxylic acid; Helicobacter pylori, Mycobacterium tuberculosis, Streptomyces coelicolor [Paz 2011]
- (4R,6R,7S)-4,6,7-trihydroxy-2-methyl-4,5,6,7-tetrahydro-1-benzothiophene-4-carboxylic acid; Helicobacter pylori, Mycobacterium tuberculosis, Streptomyces coelicolor [Paz 2011]
- (4R,6R,7S)-4,6,7-trihydroxy-4,5,6,7-tetrahydro-1-benzothiophene-4-carboxylic acid; Helicobacter pylori, Mycobacterium tuberculosis, Streptomyces coelicolor [Paz 2011]
- 1,3,4-trihydroxy-5-hydroxyiminocyclohexanecarboxylic acid; Aspergillus nidulans, Mycobacterium tuberculosis, Streptomyces coelicolor [Frederickson 1999]
- 1,3,4-trihydroxy-5-hydroxyiminocyclohexanecarboxylic acid (poor inhibition); Salmonella enterica subsp. enterica serovar Typhi [Frederickson 1999]
- 1,3,4-trihydroxy-5-oxocyclohexanecarboxylic acid; Aspergillus nidulans, Mycobacterium tuberculosis, Streptomyces coelicolor [Frederickson 1999]
- 1,3,4-trihydroxy-5-oxocyclohexanecarboxylic acid (poor inhibition); Salmonella enterica subsp. enterica serovar Typhi [Frederickson 1999]
- 1,3,4-trihydroxycyclohexanecarboxylic acid; Aspergillus nidulans, Mycobacterium tuberculosis, Streptomyces coelicolor [Frederickson 1999]
- 1,3,4-trihydroxycyclohexanecarboxylic acid (poor inhibition); Salmonella enterica subsp. enterica serovar Typhi [Frederickson 1999]
- 1,4,5-trihydroxycyclohex-2-enecarboxylic acid; Aspergillus nidulans, Mycobacterium tuberculosis, Streptomyces coelicolor [Frederickson 1999]
- 1,4,5-trihydroxycyclohex-2-enecarboxylic acid (poor inhibition); Salmonella enterica subsp. enterica serovar Typhi [Frederickson 1999]
- 2,3-anhydroquinate; Helicobacter pylori [Robinson 2006]
- 2,3-anhydroquinate (mimics the flattened enol/enolate reaction intermediate and serves as an anchor molecule for four of the inhibitors investigated, overview. Structure of MtDHQase in complex with a 2,3-anhydroquinate moiety attached to a biaryl group shows that this group extends to an active-site subpocket inducing significant structural rearrangement); Mycobacterium tuberculosis [Dias 2011]
- 2,3-anhydroquinic acid; Aspergillus nidulans, Mycobacterium tuberculosis, Streptomyces coelicolor [Frederickson 1999]
- 2,3-anhydroquinic acid (poor inhibition); Salmonella enterica subsp. enterica serovar Typhi [Frederickson 1999]
- 2,5-dichloro-N-(4-phenyl-1,3-thiazol-2-yl)benzenesulfonamide; Clostridioides difficile [Ratia 2014]
- 2,5-dichloro-N-(6-methoxy-1,3-benzothiazol-2-yl)benzenesulfonamide; Clostridioides difficile [Ratia 2014]
- 2-[(4,5,6,7-tetrahydro-1-benzothiophen-3-ylcarbonyl)amino]benzoic acid; Clostridioides difficile [Ratia 2014]
- 3,4-dihydroxy-5-((3-nitrobenzyl)oxy)benzoic acid (most potent isophthalate inhibitor found); Mycobacterium tuberculosis [Howard 2015]
- 3-[(3R,5R,6R)-3-carboxy-3,5,6-trihydroxycyclohex-1-en-1-yl]benzoic acid; Helicobacter pylori [Sanchez-Sixto 2008]
- 3-[(Z)-[(5Z)-3-ethyl-5-[[4-(2-methoxy-2-oxoethoxy)phenyl]methylidene]-4-oxo-1,3-thiazolidin-2-ylidene]amino]benzoic acid (no cytotoxicity up to 100 microM); Mycobacterium tuberculosis [Petersen 2015]
- 3-[(Z)-[(5Z)-5-[[4-(benzyloxy)phenyl]methylidene]-3-methyl-4-oxo-1,3-thiazolidin-2-ylidene]amino]benzoic acid (no cytotoxicity up to 100 microM); Mycobacterium tuberculosis [Petersen 2015]
- 3-[4-[(3R,5R,6R)-3-carboxy-3,5,6-trihydroxycyclohex-1-en-1-yl]-1H-1,2,3-triazol-1-yl]benzoic acid (competitive inhibitor); Helicobacter pylori, Mycobacterium tuberculosis, Streptomyces coelicolor [Tran 2010]
- 3-deoxyquinic acid; Aspergillus nidulans, Mycobacterium tuberculosis, Streptomyces coelicolor [Frederickson 1999]
- 3-deoxyquinic acid (poor inhibition); Salmonella enterica subsp. enterica serovar Typhi [Frederickson 1999]
- 3-hydroxy-cyclohex-1-ene-1,3-dicarboxylic acid; Salmonella enterica subsp. enterica serovar Typhi, Streptomyces coelicolor [Toscano 2007]
- 4-hydroxy-2-hydroxymethyl-4-methyl-pent-2-enedioic acid; Salmonella enterica subsp. enterica serovar Typhi, Streptomyces coelicolor [Toscano 2007]
- 4-hydroxy-4-methyl-pent-2-enedioic acid; Salmonella enterica subsp. enterica serovar Typhi, Streptomyces coelicolor [Toscano 2007]
- 5-[(3-nitrobenzyl)amino]benzene-1,3-dicarboxylic acid (most potent gallate-based inhibitor found); Mycobacterium tuberculosis [Howard 2015]
- 6-[(1R,2R,4R,5S)-2-carboxy-2,4,5-trihydroxy-6-oxocyclohexyl]-7-fluoro-2-methylquinoline-4-carboxylic acid; Mycobacterium tuberculosis [Miranda 2021]
- 7-hydroxycoumarin (uncompetitive inhibitor); Enterococcus faecalis [Cheung 2014]
- acetate; Escherichia coli [Chaudhuri 1986, Chaudhuri 1987]
- benzo[b]thiophen-5-yl-3-dehydroquinic acid (a reversible, competitive inhibitor of DHQ2); Helicobacter pylori [Peon 2010]
- benzo[b]thiophen-5-yl-3-dehydroquinic acid (a reversible, competitive inhibitor of DHQ2, pH not specified in the publication, temperature not specified in the publication); Mycobacterium tuberculosis [Peon 2010]
- carbaphosphonate; Helicobacter pylori [Liu 2008]
- citrate; Helicobacter pylori [Robinson 2006]
- citrazinic acid (a planar analogue of the reaction product, complex structure, overview); Mycobacterium tuberculosis [Dias 2011]
- Cl-; Escherichia coli [Chaudhuri 1986, Chaudhuri 1987]
- Cl- (no significant effect); Streptomyces coelicolor [White 1990]
- Cu2+ (partial); Escherichia coli [Mitsuhashi 1954]
- D-(+)-tartrate; Escherichia coli [Chaudhuri 1986]
- diethyl dicarbonate; Salmonella enterica subsp. enterica serovar Typhi, Aspergillus nidulans, Escherichia coli [Moore 1993, Kleanthous 1992]
- EDTA; Spinacia oleracea [Schmidt 1991]
- Fe2+ (partial); Escherichia coli [Mitsuhashi 1954]
- guanidine hydrochloride; Salmonella enterica subsp. enterica serovar Typhi [Moore 1993]
- guanidine hydrochloride (55 C, irreversible inactivation); Neurospora crassa [Hautala 1975]
- HTS 11955; Helicobacter pylori [Liu 2008]
- hydroxylamine (partial); Escherichia coli [Mitsuhashi 1954]
- iodoacetamide (partial); Escherichia coli [Mitsuhashi 1954]
- marein (flavonoid polyketide, mixed type inhibitor, both inhibits DHQase and retards the growth of Enterococcus faecalis); Enterococcus faecalis [Cheung 2014]
- N-tetrazol-5-yl-9-oxo-9H-xanthene-2-sulfonamide; Helicobacter pylori [Robinson 2006]
- NaBH4; Pisum sativum, Amycolatopsis methanolica [Deka 1994, Euverink 1992]
- NaBH4 (irreversible inactivation in presence of 3-dehydroquinate); Escherichia coli, Salmonella enterica subsp. enterica serovar Typhi [Chaudhuri 1986, Moore 1993]
- phosphate; Streptomyces coelicolor [Evans 2002]
- RH00573; Helicobacter pylori [Liu 2008]
- rhoifolin (flavonoid glycoside, uncompetitive inhibitor); Enterococcus faecalis [Cheung 2014]
- SDS (55 C, irreversible inactivation); Neurospora crassa [Hautala 1975]
- sodium (1R,4S,5R)-1,4,5-trihydroxy-3-(5-methylbenzo[b]-thiophen-2-yl)methoxycyclohex-2-en-1-carboxylate; Helicobacter pylori [Prazeres 2010]
- sodium (1R,4S,5R)-1,4,5-trihydroxy-3-(benzo[b]thiophen-2-yl)methoxycyclohex-2-en-1-carboxylate; Helicobacter pylori [Prazeres 2010]
- sodium (1R,4S,5R)-1,4,5-trihydroxy-3-(thien-2-yl)methoxycyclohex-2-en-1-carboxylate; Helicobacter pylori [Prazeres 2010]
- sodium (1R,4S,5R)-1,4,5-trihydroxy-3-[(benzo[b]thiophen-5-yl)methoxy]cyclohex-2-en-1-carboxylate; Helicobacter pylori [Prazeres 2010]
- succinate; Escherichia coli [Chaudhuri 1986, Chaudhuri 1987]
- sulfate; Streptomyces coelicolor [Evans 2002]
- Zn2+ (partial); Escherichia coli [Mitsuhashi 1954]

Ki:
- Ki-values for (1S,3R,4R,5E)-1,3,4-trihydroxy-5-(methylimino)cyclohexanecarboxylic acid and (1S,3R,4R)-1,3,4-trihydroxy-5-methylenecyclohexanecarboxylic acid are above 25 mM; Salmonella enterica subsp. enterica serovar Typhimurium [Le Sann 2004]
- 0.0000008 mM for carbaphosphonate; Helicobacter pylori [Liu 2008]
- 0.0000057 mM for (1R,4R,5R)-1,4,5-trihydroxy-3-(1-phenyl-1H-1,2,3-triazol-4-yl)cyclohex-2-ene-1-carboxylic acid (pH 7.5, 25°C); Streptomyces coelicolor [Tran 2010]
- 0.0000057 mM for (1R,4R,5R)-1,4,5-trihydroxy-3-[1-(pyridin-3-yl)-1H-1,2,3-triazol-4-yl]cyclohex-2-ene-1-carboxylic acid (pH 7.5, 25°C); Streptomyces coelicolor [Tran 2010]
- 0.000026 mM for (1R,2R,4S,5R)-1,4,5-trihydroxy-2-(4-methoxybenzyl)-3-oxocyclohexanecarboxylic acid (pH 7.0, 25°C, 50 mM Tris-HOAc); Mycobacterium tuberculosis [Prazeres 2009]
- 0.000028 mM for (1R,2R,4S,5R)-2-(1-benzothiophen-5-yl)-1,4,5-trihydroxy-3-oxocyclohexanecarboxylic acid (pH 7.0, 25°C, 50 mM Tris-HOAc); Mycobacterium tuberculosis [Prazeres 2009]
- 0.000029 mM for (1R,4R,5R)-3-[1-(4-fluorophenyl)-1H-1,2,3-triazol-4-yl]-1,4,5-trihydroxycyclohex-2-ene-1-carboxylic acid (pH 7.5, 25°C); Streptomyces coelicolor [Tran 2010]
- 0.000032 mM for (3R,5R,6R)-3,5,6-trihydroxycyclohex-1-ene-1,3-dicarboxylic acid (pH 7.0); Streptomyces coelicolor [Toscano 2007]
- 0.000039 mM for (1R,4R,5R)-1,4,5-trihydroxy-3-(1-phenyl-1H-1,2,3-triazol-4-yl)cyclohex-2-ene-1-carboxylic acid (pH 7.5, 25°C); Mycobacterium tuberculosis [Tran 2010]
- 0.000047 mM for (1R,2R,4S,5R)-2-[difluoro(pentafluorophenyl)methyl]-1,4,5-trihydroxy-3-oxocyclohexanecarboxylic acid (pH 7.0, 25°C, 50 mM Tris-HOAc); Mycobacterium tuberculosis [Prazeres 2009]
- 0.000048 mM for (1R,4R,5R)-1,4,5-trihydroxy-3-[1-(2-hydroxyphenyl)-1H-1,2,3-triazol-4-yl]cyclohex-2-ene-1-carboxylic acid (pH 7.5, 25°C); Streptomyces coelicolor [Tran 2010]
- 0.000054 mM for (1R,4R,5R)-1,4,5-trihydroxy-3-(3-nitrophenyl)cyclohex-2-ene-1-carboxylic acid (pH not specified in the publication, temperature not specified in the publication); Mycobacterium tuberculosis [Paz 2011]
- 0.000056 mM for (1R,2S,4S,5R)-2-(1-benzothiophen-5-yl)-1,4,5-trihydroxy-3-oxocyclohexanecarboxylic acid (pH 7.0, 25°C, 50 mM Tris-HOAc); Mycobacterium tuberculosis [Prazeres 2009]
- 0.000073 mM for (1R,4R,5R)-1,4,5-trihydroxy-3-[1-(thiophen-2-ylmethyl)-1H-1,2,3-triazol-4-yl]cyclohex-2-ene-1-carboxylic acid (pH 7.5, 25°C); Streptomyces coelicolor [Tran 2010]
- 0.000074 mM for (1R,2S,4S,5R)-2-[difluoro(pentafluorophenyl)methyl]-1,4,5-trihydroxy-3-oxocyclohexanecarboxylic acid (pH 7.0, 25°C, 50 mM Tris-HOAc); Mycobacterium tuberculosis [Prazeres 2009]
- 0.000078 mM for (1R,4R,5R)-1,4,5-trihydroxy-3-[1-(3-nitrophenyl)-1H-1,2,3-triazol-4-yl]cyclohex-2-ene-1-carboxylic acid (pH 7.5, 25°C); Streptomyces coelicolor [Tran 2010]
- 0.000089 mM for (1R,2R,4S,5R)-1,4,5-trihydroxy-2-(4-methylbenzyl)-3-oxocyclohexanecarboxylic acid (pH 7.0, 25°C, 50 mM Tris-HOAc); Mycobacterium tuberculosis [Prazeres 2009]
- 0.00009 mM for (1R,2S,4S,5R)-1,4,5-trihydroxy-2-(4-methylbenzyl)-3-oxocyclohexanecarboxylic acid (pH 7.0, 25°C, 50 mM Tris-HOAc); Mycobacterium tuberculosis [Prazeres 2009]
- 0.00009 mM for (1R,2S,4S,5R)-2-benzyl-1,4,5-trihydroxy-3-oxocyclohexanecarboxylic acid (pH 7.0, 25°C, 50 mM Tris-HOAc); Mycobacterium tuberculosis [Prazeres 2009]
- 0.0001 mM for (1R,2R,4S,5R)-2-benzyl-1,4,5-trihydroxy-3-oxocyclohexanecarboxylic acid (pH 7.0, 25°C, 50 mM Tris·HCl); Mycobacterium tuberculosis [Prazeres 2009]
- 0.0001 mM for (1R,2S,4S,5R)-1,4,5-trihydroxy-2-(4-methoxybenzyl)-3-oxocyclohexanecarboxylic acid (pH 7.0, 25°C, 50 mM Tris-HOAc); Mycobacterium tuberculosis [Prazeres 2009]
- 0.00012 mM for (1R,4R,5R)-1,4,5-trihydroxy-3-[(1E)-3-phenoxyprop-1-en-1-yl]cyclohex-2-ene-1-carboxylic acid (pH not specified in the publication, temperature not specified in the publication); Mycobacterium tuberculosis [Paz 2011]
- 0.00013 mM for (1R,4S,5R)-3-(1-benzothiophen-2-ylmethoxy)-1,4,5-trihydroxycyclohex-2-ene-1-carboxylic acid (pH not specified in the publication, temperature not specified in the publication); Helicobacter pylori [Paz 2011]
- 0.00013 mM for sodium (1R,4S,5R)-1,4,5-trihydroxy-3-(5-methylbenzo[b]-thiophen-2-yl)methoxycyclohex-2-en-1-carboxylate (in 50 mM Tris-HCl, pH 7, at 25°C); Helicobacter pylori [Prazeres 2010]
- 0.000132 mM for sodium (1R,4S,5R)-1,4,5-trihydroxy-3-(benzo[b]thiophen-2-yl)methoxycyclohex-2-en-1-carboxylate (in 50 mM Tris-HCl, pH 7, at 25°C); Helicobacter pylori [Prazeres 2010]
- 0.000136 mM for (1R,4R,5R)-1,4,5-trihydroxy-3-[1-(pyridin-3-yl)-1H-1,2,3-triazol-4-yl]cyclohex-2-ene-1-carboxylic acid (pH 7.5, 25°C); Mycobacterium tuberculosis [Tran 2010]
- 0.00014 mM for (1R,4R,5R)-1,4,5-trihydroxy-3-[3-phenoxy-prop-(E)-enyl]-cyclohex-2-enecarboxylic acid (recombinant enzyme, pH 7.0, 25°C); Mycobacterium tuberculosis [Dias 2011]
- 0.000154 mM for (1R,4R,5R)-3-[1-(4-fluorophenyl)-1H-1,2,3-triazol-4-yl]-1,4,5-trihydroxycyclohex-2-ene-1-carboxylic acid (pH 7.5, 25°C); Mycobacterium tuberculosis [Tran 2010]
- 0.000157 mM for (1R,4R,5R)-1,4,5-trihydroxy-3-[1-(2-hydroxyphenyl)-1H-1,2,3-triazol-4-yl]cyclohex-2-ene-1-carboxylic acid (pH 7.5, 25°C); Helicobacter pylori [Tran 2010]
- 0.00016 mM for (1R,2R,4S,5R)-2-(1-benzothiophen-5-yl)-1,4,5-trihydroxy-3-oxocyclohexanecarboxylic acid (pH 7.0, 25°C, 50 mM Tris-HCl); Helicobacter pylori [Prazeres 2009]
- 0.000166 mM for sodium (1R,4S,5R)-1,4,5-trihydroxy-3-[(benzo[b]thiophen-5-yl)methoxy]cyclohex-2-en-1-carboxylate (in 50 mM Tris-HCl, pH 7, at 25°C); Helicobacter pylori [Prazeres 2010]
- 0.00017 mM for (1R,2R,4S,5R)-1,4,5-trihydroxy-2-(4-methoxybenzyl)-3-oxocyclohexanecarboxylic acid (pH 7.0, 25°C, 50 mM Tris-HCl); Helicobacter pylori [Prazeres 2009]
- 0.000217 mM for (1R,4R,5R)-3-[1-(furan-2-ylmethyl)-1H-1,2,3-triazol-4-yl]-1,4,5-trihydroxycyclohex-2-ene-1-carboxylic acid (pH 7.5, 25°C); Streptomyces coelicolor [Tran 2010]
- 0.000225 mM for (1R,4R,5R)-1,4,5-trihydroxy-3-(1-phenyl-1H-1,2,3-triazol-4-yl)cyclohex-2-ene-1-carboxylic acid (pH 7.5, 25°C); Helicobacter pylori [Tran 2010]
- 0.00023 mM for (1R,4R,5R)-1,4,5-trihydroxy-3-[1-(3-nitrophenyl)-1H-1,2,3-triazol-4-yl]cyclohex-2-ene-1-carboxylic acid (pH 7.5, 25°C); Mycobacterium tuberculosis [Tran 2010]
- 0.00024 mM for (3R,5R,6R)-3-carbamoyl-3,5,6-trihydroxycyclohex-1-enecarboxylic acid (pH 7.0); Streptomyces coelicolor [Toscano 2007]
- 0.00025 mM for (1R,2R,4S,5R)-1,4,5-trihydroxy-2-(4-methylbenzyl)-3-oxocyclohexanecarboxylic acid (pH 7.0, 25°C, 50 mM Tris-HCl); Helicobacter pylori [Prazeres 2009]
- 0.00025 mM for (1R,4R,5R)-1,4,5-trihydroxy-3-(thiophen-2-yl)cyclohex-2-ene-1-carboxylic acid (pH not specified in the publication, temperature not specified in the publication); Mycobacterium tuberculosis [Paz 2011]
- 0.00033 mM for (1R,4R,5R)-1,4,5-trihydroxy-3-[1-(2-hydroxyphenyl)-1H-1,2,3-triazol-4-yl]cyclohex-2-ene-1-carboxylic acid (pH 7.5, 25°C); Mycobacterium tuberculosis [Tran 2010]
- 0.000375 mM for (1R,4R,5R)-1,4,5-trihydroxy-3-[1-(pyridin-3-yl)-1H-1,2,3-triazol-4-yl]cyclohex-2-ene-1-carboxylic acid (pH 7.5, 25°C); Helicobacter pylori [Tran 2010]
- 0.00038 mM for (1R,4R,5R)-1,4,5-trihydroxy-3-[3-(phenylsulfanyl)phenyl]cyclohex-2-ene-1-carboxylic acid (pH not specified in the publication, temperature not specified in the publication); Mycobacterium tuberculosis [Paz 2011]
- 0.00048 mM for (1R,4R,5R)-1,4,5-trihydroxy-3-[(1R)-1-chloro-2-phenylethyl]cyclohex-2-en-1-carboxylic acid (at pH 7.0, 25°C, 50 mM Tris-HCl); Mycobacterium tuberculosis [Blanco 2014]
- 0.00049 mM for (1R,4R,5R)-1,4,5-trihydroxy-3-(3-phenoxyphenyl)cyclohex-2-ene-1-carboxylic acid (in 50 mM Tris-HCl, pH 7, at 25°C); Helicobacter pylori [Prazeres 2010]
- 0.00049 mM for (1R,4R,5R)-1,4,5-trihydroxy-3-(3-phenoxyphenyl)cyclohex-2-ene-1-carboxylic acid (pH not specified in the publication, temperature not specified in the publication); Helicobacter pylori [Paz 2011]
- 0.000538 mM for (1R,4R,5R)-1,4,5-trihydroxy-3-[1-(3-nitrophenyl)-1H-1,2,3-triazol-4-yl]cyclohex-2-ene-1-carboxylic acid (pH 7.5, 25°C); Helicobacter pylori [Tran 2010]
- 0.00054 mM for (1R,4R,5R)-1,4,5-trihydroxy-3-(thien-2-yl)cyclohex-2-en-1-carboxylic acid; Helicobacter pylori [Sanchez-Sixto 2008]
- 0.00054 mM for (1R,4R,5R)-1,4,5-trihydroxy-3-(thiophen-2-yl)cyclohex-2-ene-1-carboxylic acid (pH not specified in the publication, temperature not specified in the publication); Helicobacter pylori [Paz 2011]
- 0.000561 mM for (1R,4R,5R)-3-[1-(4-fluorophenyl)-1H-1,2,3-triazol-4-yl]-1,4,5-trihydroxycyclohex-2-ene-1-carboxylic acid (pH 7.5, 25°C); Helicobacter pylori [Tran 2010]
- 0.00059 mM for (1R,4R,5R)-1,4,5-trihydroxy-3-(thiophen-2-yl)cyclohex-2-ene-1-carboxylic acid (in 50 mM Tris-HCl, pH 7, at 25°C); Helicobacter pylori [Prazeres 2010]
- 0.00076 mM for (1R,2R,4S,5R)-1,4,5-trihydroxy-3-oxo-2-(prop-2-en-1-yl)cyclohexanecarboxylic acid (pH 7.0, 25°C, 50 mM Tris-HOAc); Mycobacterium tuberculosis [Prazeres 2009]
- 0.0009 mM for (1R,2S,4S,5R)-2-(1-benzothiophen-5-yl)-1,4,5-trihydroxy-3-oxocyclohexanecarboxylic acid (pH 7.0, 25°C, 50 mM Tris-HCl); Helicobacter pylori [Prazeres 2009]
- 0.00092 mM for sodium (1R,4S,5R)-1,4,5-trihydroxy-3-(thien-2-yl)methoxycyclohex-2-en-1-carboxylate (in 50 mM Tris-HCl, pH 7, at 25°C); Helicobacter pylori [Prazeres 2010]
- 0.000925 mM for (1R,4R,5R)-1,4,5-trihydroxy-3-[1-(thiophen-2-ylmethyl)-1H-1,2,3-triazol-4-yl]cyclohex-2-ene-1-carboxylic acid (pH 7.5, 25°C); Helicobacter pylori [Tran 2010]
- 0.00094 mM for (3R,5R,6R)-3,5,6-trihydroxycyclohex-1-ene-1,3-dicarboxylic acid (pH 7.0); Mycobacterium tuberculosis [Toscano 2007]
- 0.00094 mM for (3R,5R,6R)-3,5,6-trihydroxycyclohex-1-ene-1,3-dicarboxylic acid (pH not specified in the publication, temperature not specified in the publication); Mycobacterium tuberculosis [Paz 2011]
- 0.00097 mM for (1R,2S,4S,5R)-1,4,5-trihydroxy-2-(4-methylbenzyl)-3-oxocyclohexanecarboxylic acid (pH 7.0, 25°C, 50 mM Tris-HCl); Helicobacter pylori [Prazeres 2009]
- 0.00097 mM for (1R,2S,4S,5R)-2-[difluoro(pentafluorophenyl)methyl]-1,4,5-trihydroxy-3-oxocyclohexanecarboxylic acid (pH 7.0, 25°C, 50 mM Tris-HCl); Helicobacter pylori [Prazeres 2009]
- 0.001 mM for (1R,4R,5R)-1,4,5-trihydroxy-3-(3-nitrothien-2-yl)cyclohex-2-en-1-carboxylic acid; Helicobacter pylori [Sanchez-Sixto 2008]
- 0.001 mM for (1R,4R,5R)-3-(furan-2-yl)-1,4,5-trihydroxycyclohex-2-en-1-carboxylic acid; Helicobacter pylori [Sanchez-Sixto 2008]
- 0.00118 mM for (1R,2S,4S,5R)-2-benzyl-1,4,5-trihydroxy-3-oxocyclohexanecarboxylic acid (pH 7.0, 25°C, 50 mM Tris-HCl); Helicobacter pylori [Prazeres 2009]
- 0.0014 mM for (1R,2R,4S,5R)-2-benzyl-1,4,5-trihydroxy-3-oxocyclohexanecarboxylic acid (pH 7.0, 25°C, 50 mM Tris-HCl); Helicobacter pylori [Prazeres 2009]
- 0.00142 mM for (1R,2S,4S,5R)-1,4,5-trihydroxy-2-(4-methoxybenzyl)-3-oxocyclohexanecarboxylic acid (pH 7.0, 25°C, 50 mM Tris-HCl); Helicobacter pylori [Prazeres 2009]
- 0.001579 mM for (1R,4R,5R)-1,4,5-trihydroxy-3-[1-(thiophen-2-ylmethyl)-1H-1,2,3-triazol-4-yl]cyclohex-2-ene-1-carboxylic acid (pH 7.5, 25°C); Mycobacterium tuberculosis [Tran 2010]
- 0.0017 mM for (1R,2R,4S,5R)-1,4,5-trihydroxy-3-oxo-2-propylcyclohexanecarboxylic acid (pH 7.0, 25°C, 50 mM Tris-HOAc); Mycobacterium tuberculosis [Prazeres 2009]
- 0.00172 mM for 3-[4-[(3R,5R,6R)-3-carboxy-3,5,6-trihydroxycyclohex-1-en-1-yl]-1H-1,2,3-triazol-1-yl]benzoic acid (pH 7.5, 25°C); Streptomyces coelicolor [Tran 2010]
- 0.0018 mM for (1R,4R,5R)-1,4,5-trihydroxy-3-thiophen-3-ylcyclohex-2-ene-1-carboxylic acid; Helicobacter pylori [Sanchez-Sixto 2008]
- 0.00185 mM for (1R,2S,4S,5R)-1,4,5-trihydroxy-3-oxo-2-(prop-2-en-1-yl)cyclohexanecarboxylic acid (pH 7.0, 25°C, 50 mM Tris-HOAc); Mycobacterium tuberculosis [Prazeres 2009]
- 0.002122 mM for (1R,4R,5R)-3-[1-(furan-2-ylmethyl)-1H-1,2,3-triazol-4-yl]-1,4,5-trihydroxycyclohex-2-ene-1-carboxylic acid (pH 7.5, 25°C); Mycobacterium tuberculosis [Tran 2010]
- 0.0022 mM for (1R,4R,5R)-3-[1-(furan-2-ylmethyl)-1H-1,2,3-triazol-4-yl]-1,4,5-trihydroxycyclohex-2-ene-1-carboxylic acid (pH 7.5, 25°C); Helicobacter pylori [Tran 2010]
- 0.0023 mM for (1R,4S,5R)-1,4,5-trihydroxy-3-[(1E)-3-phenoxyprop-1-en-1-yl]cyclohex-2-ene-1-carboxylic acid (recombinant enzyme, pH 7.0, 25°C); Mycobacterium tuberculosis [Dias 2011]
- 0.0025 mM for citrate; Helicobacter pylori [Robinson 2006]
- 0.0026 mM for (1R,2R,4S,5R)-2-[difluoro(pentafluorophenyl)methyl]-1,4,5-trihydroxy-3-oxocyclohexanecarboxylic acid (pH 7.0, 25°C, 50 mM Tris-HCl); Helicobacter pylori [Prazeres 2009]
- 0.003126 mM for 3-[4-[(3R,5R,6R)-3-carboxy-3,5,6-trihydroxycyclohex-1-en-1-yl]-1H-1,2,3-triazol-1-yl]benzoic acid (pH 7.5, 25°C); Mycobacterium tuberculosis [Tran 2010]
- 0.0036 mM for (1R,4R,5R)-3-(1-benzothiophen-5-yl)-1,4,5-trihydroxycyclohex-2-ene-1-carboxylic acid; Helicobacter pylori [Sanchez-Sixto 2008]
- 0.0037 mM for (1R,4R,5R)-1,4,5-trihydroxy-3-naphthalen-2-ylcyclohex-2-ene-1-carboxylic acid; Helicobacter pylori [Sanchez-Sixto 2008]
- 0.0046 mM for (1R,4R,5R)-1,4,5-trihydroxy-3-(3-bromothien-2-yl)cyclohex-2-en-1-carboxylic acid; Helicobacter pylori [Sanchez-Sixto 2008]
- 0.00485 mM for (1R,4R,5R)-3-furan-3-yl-1,4,5-trihydroxycyclohex-2-ene-1-carboxylic acid; Helicobacter pylori [Sanchez-Sixto 2008]
- 0.00578 mM for 3-[4-[(3R,5R,6R)-3-carboxy-3,5,6-trihydroxycyclohex-1-en-1-yl]-1H-1,2,3-triazol-1-yl]benzoic acid (pH 7.5, 25°C); Helicobacter pylori [Tran 2010]
- 0.0068 mM for (1R,4R,5R)-1,4,5-trihydroxy-3-(4-nitrophenyl)cyclohex-2-ene-1-carboxylic acid; Helicobacter pylori [Sanchez-Sixto 2008]
- 0.0071 mM for (1R,4R,5R)-3-(1-benzofuran-6-yl)-1,4,5-trihydroxycyclohex-2-ene-1-carboxylic acid; Helicobacter pylori [Sanchez-Sixto 2008]
- 0.0074 mM for (1R,4R,5R)-1,4,5-trihydroxy-3-phenylcyclohex-2-ene-1-carboxylic acid; Helicobacter pylori [Sanchez-Sixto 2008]
- 0.0075 mM for 5-[(3-nitrobenzyl)amino]benzene-1,3-dicarboxylic acid (pH 7.0, 25°C); Mycobacterium tuberculosis [Howard 2015]
- 0.0081 mM for (1R,4R,5R)-3-(1-benzothiophen-6-yl)-1,4,5-trihydroxycyclohex-2-ene-1-carboxylic acid; Helicobacter pylori [Sanchez-Sixto 2008]
- 0.0084 mM for (1R,4R,5R)-1,4,5-trihydroxy-3-[4-(trifluoromethyl)phenyl]cyclohex-2-ene-1-carboxylic acid; Helicobacter pylori [Sanchez-Sixto 2008]
- 0.0093 mM for (1R,2R,4S,5R)-1,4,5-trihydroxy-3-oxo-2-(prop-2-en-1-yl)cyclohexanecarboxylic acid (pH 7.0, 25°C, 50 mM Tris-HCl); Helicobacter pylori [Prazeres 2009]
- 0.0094 mM for (1R,4R,5R)-3-(3-fluorophenyl)-1,4,5-trihydroxycyclohex-2-ene-1-carboxylic acid; Helicobacter pylori [Sanchez-Sixto 2008]
- 0.01 mM for (1R,4S,5R)-3-fluoro-1,4,5-trihydroxy-2-cyclohexene-1-carboxylic acid; Mycobacterium tuberculosis [Frederickson 2004]
- 0.01 mM for 3,4-dihydroxy-5-((3-nitrobenzyl)oxy)benzoic acid (pH 7.0, 25°C); Mycobacterium tuberculosis [Howard 2015]
- 0.0105 mM for (1R,4R,5R)-1,4,5-trihydroxy-3-[(1R)-1-chloro-2-phenylethyl]cyclohex-2-en-1-carboxylic acid (at pH 7.0, 25°C, 50 mM Tris-HCl); Helicobacter pylori [Blanco 2014]
- 0.011 mM for (1R,4R,5R)-3-(4-fluorophenyl)-1,4,5-trihydroxycyclohex-2-ene-1-carboxylic acid; Helicobacter pylori [Sanchez-Sixto 2008]
- 0.011 mM for (1S,4R,5R)-3-(3-benzoylphenyl)-1,4,5-trihydroxycyclohex-2-enecarboxylic acid (recombinant enzyme, pH 7.0, 25°C); Mycobacterium tuberculosis [Dias 2011]
- 0.0112 mM for (1R,4R,5R)-1,4,5-trihydroxy-3-hydroxymethylcyclohex-2-en-1-carboxylic acid (at pH 7.0, 25°C, 50 mM Tris-HCl); Mycobacterium tuberculosis [Blanco 2014]
- 0.0142 mM for (1R,4R,5R)-3-(1-benzofuran-5-yl)-1,4,5-trihydroxycyclohex-2-ene-1-carboxylic acid; Helicobacter pylori [Sanchez-Sixto 2008]
- 0.0145 mM for (1R,4R,5R)-1,4,5-trihydroxy-3-[(1S)-1-chloro-2-phenylethyl]cyclohex-2-en-1-carboxylic acid (at pH 7.0, 25°C, 50 mM Tris-HCl); Mycobacterium tuberculosis [Blanco 2014]
- 0.015 mM for (1R,4R,5R)-1,4,5-trihydroxy-3-(2-hydroxy)ethylcyclohex-2-ene-1-carboxylic acid (at pH 7.0, 25°C, 50 mM Tris-HCl); Mycobacterium tuberculosis [Blanco 2014]
- 0.015 mM for (1R,4S,5R)-3-fluoro-1,4,5-trihydroxy-2-cyclohexene-1-carboxylic acid; Streptomyces coelicolor [Frederickson 2004]
- 0.015 mM for (1S,3R,4R)-1,3,4-trihydroxy-5-methylenecyclohexanecarboxylic acid; Aspergillus nidulans [Le Sann 2004]
- 0.016 mM for (3R,5R,6R)-3-carbamoyl-3,5,6-trihydroxycyclohex-1-enecarboxylic acid (pH 7.0); Mycobacterium tuberculosis [Toscano 2007]
- 0.019 mM for rhoifolin (pH 7.5, 25°C); Enterococcus faecalis [Cheung 2014]
- 0.02 mM for (1R,2R,4S,5R)-1,4,5-trihydroxy-3-oxo-2-propylcyclohexanecarboxylic acid (pH 7.0, 25°C, 50 mM Tris-HCl); Helicobacter pylori [Prazeres 2009]
- 0.02 mM for (1S,3R,4R)-1,3,4-trihydroxy-5-methylenecyclohexanecarboxylic acid; Mycobacterium tuberculosis [Le Sann 2004]
- 0.02 mM for N-tetrazol-5-yl-9-oxo-9H-xanthene-2-sulfonamide; Helicobacter pylori [Robinson 2006]
- 0.0205 mM for (1R,4R,5R)-3-(3,5-difluorophenyl)-1,4,5-trihydroxycyclohex-2-ene-1-carboxylic acid; Helicobacter pylori [Sanchez-Sixto 2008]
- 0.0215 mM for (1R,2S,4S,5R)-1,4,5-trihydroxy-3-oxo-2-(prop-2-en-1-yl)cyclohexanecarboxylic acid (pH 7.0, 25°C, 50 mM Tris-HCl); Helicobacter pylori [Prazeres 2009]
- 0.025 mM for (1R,4R,5R)-3-(2-carboxy-vinyl)-1,4,5-trihydroxy-cyclohex-2-enecarboxylic acid (pH 7.0); Streptomyces coelicolor [Toscano 2007]
- 0.027 mM for (1R,4R,5R)-1,4,5-trihydroxy-3-[(1R)-1-hydroxy-2-phenylethyl]cyclohex-2-en-1-carboxylic acid (at pH 7.0, 25°C, 50 mM Tris-HCl); Mycobacterium tuberculosis [Blanco 2014]
- 0.027 mM for (1R,4R,5R)-3-(tert-butylcarbamoyl)-1,4,5-trihydroxycyclohex-2-enecarboxylic acid (pH 7.0); Mycobacterium tuberculosis [Toscano 2007]
- 0.027 mM for (1R,4R,5R)-3-(tert-butylcarbamoyl)-1,4,5-trihydroxycyclohex-2-enecarboxylic acid (recombinant enzyme, pH 7.0, 25°C); Mycobacterium tuberculosis [Dias 2011]
- 0.029 mM for (1R,4R,5R)-3-(tert-butylcarbamoyl)-1,4,5-trihydroxycyclohex-2-enecarboxylic acid (pH 7.0); Streptomyces coelicolor [Toscano 2007]
- 0.03 mM for (1R,4R,5R)-1,4,5-trihydroxycyclohex-2-ene-1-carboxylic acid; Streptomyces coelicolor [Le Sann 2004]
- 0.033 mM for (1R,4R,5R)-1,4,5-trihydroxy-3-[(1R)-1-hydroxy-2-phenylethyl]cyclohex-2-en-1-carboxylic acid (at pH 7.0, 25°C, 50 mM Tris-HCl); Helicobacter pylori [Blanco 2014]
- 0.034 mM for (1R,4R,5R)-1,4,5-trihydroxy-3-[(1S)-1-hydroxy-2-phenylethyl]cyclohex-2-en-1-carboxylic acid (at pH 7.0, 25°C, 50 mM Tris-HCl); Mycobacterium tuberculosis [Blanco 2014]
- 0.037 mM for (1R,4R,5R)-1,4,5-trihydroxy-3-[(1S)-1-hydroxy-2-phenylethyl]cyclohex-2-en-1-carboxylic acid (at pH 7.0, 25°C, 50 mM Tris-HCl); Helicobacter pylori [Blanco 2014]
- 0.0384 mM for (1R,4R,5R)-1,4,5-trihydroxy-3-(3-nitrophenyl)cyclohex-2-ene-1-carboxylic acid; Helicobacter pylori [Sanchez-Sixto 2008]
- 0.0405 mM for (1R,4R,5R)-1,4,5-trihydroxy-3-[(1S)-1-chloro-2-phenylethyl]cyclohex-2-en-1-carboxylic acid (at pH 7.0, 25°C, 50 mM Tris-HCl); Helicobacter pylori [Blanco 2014]
- 0.042 mM for 7-hydroxycoumarin (pH 7.5, 25°C); Enterococcus faecalis [Cheung 2014]
- 0.054 mM for (1R,3R,4R)-1,3,4-trihydroxy-5-(3-nitro)phenylcyclohex-5-en-1-carboxylic acid (pH 8.2, 25°C); Mycobacterium tuberculosis [Sanchez-Sixto 2005]
- 0.056 mM for (1R,4R,5R)-1,4,5-trihydroxy-3-pyridin-3-ylcyclohex-2-ene-1-carboxylic acid; Helicobacter pylori [Sanchez-Sixto 2008]
- 0.06 mM for (1R,4R,5R)-1,4,5-trihydroxycyclohex-2-ene-1-carboxylic acid; Aspergillus nidulans [Le Sann 2004]
- 0.063 mM for (1R,4R,5R)-1,4,5-trihydroxy-3-(1H-1,2,3-triazol-4-yl)cyclohex-2-en-1-carboxylic acid; Helicobacter pylori [Sanchez-Sixto 2008]
- 0.105 mM for (1R,4R,5R)-3-(2-carboxy-vinyl)-1,4,5-trihydroxy-cyclohex-2-enecarboxylic acid (pH 7.0); Mycobacterium tuberculosis [Toscano 2007]
- 0.11 mM for (1R,4R,5R)-1,4,5-trihydroxy-3-(2-nitrothien-3-yl)cyclohex-2-en-1-carboxylic acid; Helicobacter pylori [Sanchez-Sixto 2008]
- 0.128 mM for (1R,4R,5R)-1,4,5-trihydroxy-3-(3-hydroxyphenyl)cyclohex-2-ene-1-carboxylic acid; Helicobacter pylori [Sanchez-Sixto 2008]

Enzyme: EC 4.2.1.10: 3-dehydroquinate dehydratase.

References:
[Mitsuhashi 1954] Mitsuhashi, S.; Davis, B.D. Aromatic biosynthesis. XII. Conversion of 5-dehydroquinic acid to 5-dehydroshikimic acid by 5-dehydroquinase (1954), Biochim. Biophys. Acta, 15, 54-61.
[Hautala 1975] Hautala, J.A.; Jacobson, J.W.; Case, M.E.; Giles, N.H. Purification and characterization of catabolic dehydroquinase, an enzyme in the inducible quinic acid catabolic pathway of Neurospora crassa (1975), J. Biol. Chem., 250, 6008-6014.
[Chaudhuri 1986] Chaudhuri, S.; Lambert, J.M.; McColl, L.A.; Coggins, J.R. Purification and characterization of 3-dehydroquinase from Escherichia coli (1986), Biochem. J., 239, 699-704.
[Chaudhuri 1987] Chaudhuri, S.; Duncan, K.; Coggins, J.R. 3-Dehydroquinate dehydratase from Escherichia coli (1987), Methods Enzymol., 142, 320-324.
[Moore 1993] Moore, J.D.; Hawkins, A.R.; Charles, I.G.; Deka, R.; Coggins, J.R.; Cooper, A.; Kelly, S.M.; Price, N.C. Characterization of the type I dehydroquinase from Salmonella typhi (1993), Biochem. J., 295, 277-285.
[White 1990] White, P.J.; Young, J.; Hunter, I.S.; Nimmo, H.G.; Coggins, J.R. The purification and characterization of 3-dehydroquinase from Streptomyces coelicolor (1990), Biochem. J., 265, 735-738.
[Deka 1994] Deka, R.K.; Anton, I.A.; Dunbar, B.; Coggins, J.R. The characterisation of the shikimate pathway enzyme dehydroquinase from Pisum sativum (1994), FEBS Lett., 349, 397-402.
[Kleanthous 1992] Kleanthous, C.; Deka, R.; Davis, K.; Kelly, S.M.; Cooper, A.; Harding, S.E.; Price, N.C.; Hawkins, A.R.; Coggins, J.R. A comparison of the enzymological and biophysical properties of two distinct classes of dehydroquinase enzymes (1992), Biochem. J., 282, 687-695.
[Frederickson 1999] Frederickson, M.; Parker, E.J.; Hawkins, A.R.; Coggins, J.R.; Abell, C. Selective inhibition of type II dehydroquinases (1999), J. Org. Chem., 64, 2612-2613.
[Euverink 1992] Euverink, G.J.W.; Hessels, G.I.; Vrijbloed, J.W.; Coggins, J.R.; Dijkhuizen, L. Purification and characterization of a dual function 3-dehydroquinate dehydratase from Amycolatopsis methanolica (1992), J. Gen. Microbiol., 138, 2449-2457.
[Schmidt 1991] Schmidt, C.L.; Grundemann, D.; Groth, G.; Muler, B.; Hennig, H.; Schultz, G. Shikimate pathway in non-photosynthetic tissues. Identification of common enzymes and partial purification of dehydroquinate hydrolase-shikimate oxidoreductase and chorismate mutase from roots (1991), J. Plant Physiol., 138, 51-56.
[Evans 2002] Evans, L.D.B.; Roszak, A.W.; Noble, L.J.; Robinson, D.A.; Chalk, P.A.; Matthews, J.L.; Coggins, J.R.; Price, N.C.; Lapthorn, A.J. Specificity of substrate recognition by type II dehydroquinases as revealed by binding of polyanions (2002), FEBS Lett., 530, 24-30.
[Sanchez-Sixto 2005] Sanchez-Sixto, C.; Prazeres, V.F.; Castedo, L.; Lamb, H.; Hawkins, A.R.; Gonzalez-Bello, C. Structure-based design, synthesis, and biological evaluation of inhibitors of Mycobacterium tuberculosis type II dehydroquinase (2005), J. Med. Chem., 48, 4871-4881.
[Robinson 2006] Robinson, D.A.; Stewart, K.A.; Price, N.C.; Chalk, P.A.; Coggins, J.R.; Lapthorn, A.J. Crystal structures of Helicobacter pylori type II dehydroquinase inhibitor complexes: New Directions for Inhibitor Design (2006), J. Med. Chem., 49, 1282-1290.
[Le Sann 2004] Le Sann, C.; Gower, M.A.; Abell, A.D. Inhibitors of types I and II dehydroquinase (2004), Mini Rev. Med. Chem., 4, 747-756.
[Frederickson 2004] Frederickson, M.; Roszak, A.W.; Coggins, J.R.; Lapthorn, A.J.; Abell, C. (1R,4S,5R)-3-Fluoro-1,4,5-trihydroxy-2-cyclohexene-1-carboxylic acid: the fluoro analogue of the enolate intermediate in the reaction catalyzed by type II dehydroquinases (2004), Org. Biomol. Chem., 2, 1592-1596.
[Toscano 2007] Toscano, M.D.; Payne, R.J.; Chiba, A.; Kerbarh, O.; Abell, C. Nanomolar inhibition of type II dehydroquinase based on the enolate reaction mechanism (2007), ChemMedChem, 2, 101-112.
[Liu 2008] Liu, J.S.; Cheng, W.C.; Wang, H.J.; Chen, Y.C.; Wang, W.C. Structure-based inhibitor discovery of Helicobacter pylori dehydroquinate synthase (2008), Biochem. Biophys. Res. Commun., 373, 1-7.
[Sanchez-Sixto 2008] Sanchez-Sixto, C.; Prazeres, V.F.; Castedo, L.; Suh, S.W.; Lamb, H.; Hawkins, A.R.; Canada, F.J.; Jimenez-Barbero, J.; Gonzalez-Bello, C. Competitive inhibitors of Helicobacter pylori type II dehydroquinase: synthesis, biological evaluation, and NMR studies (2008), ChemMedChem, 3, 756-770.
[Prazeres 2009] Prazeres, V.; Castedo, L.; Lamb, H.; Hawkins, A.; González-Bello, C. 2-Substituted-3-dehydroquinic acids as potent competitive inhibitors of type II dehydroquinase (2009), ChemMedChem, 4, 1980-1984.
[Prazeres 2010] Prazeres, V.F.; Tizon, L.; Otero, J.M.; Guardado-Calvo, P.; Llamas-Saiz, A.L.; van Raaij, M.J.; Castedo, L.; Lamb, H.; Hawkins, A.R.; Gonzalez-Bello, C. Synthesis and biological evaluation of new nanomolar competitive inhibitors of Helicobacter pylori type II dehydroquinase. Structural details of the role of the aromatic moieties with essential residues (2010), J. Med. Chem., 53, 191-200.
[Dias 2011] Dias, M.V.; Snee, W.C.; Bromfield, K.M.; Payne, R.J.; Palaninathan, S.K.; Ciulli, A.; Howard, N.I.; Abell, C.; Sacchettini, J.C.; Blundell, T.L. Structural investigation of inhibitor designs targeting 3-dehydroquinate dehydratase from the shikimate pathway of Mycobacterium tuberculosis (2011), Biochem. J., 436, 729-739.
[Peon 2010] Peon, A.; Otero, J.M.; Tizon, L.; Prazeres, V.F.; Llamas-Saiz, A.L.; Fox, G.C.; van Raaij, M.J.; Lamb, H.; Hawkins, A.R.; Gago, F.; Castedo, L.; Gonzalez-Bello, C. Understanding the key factors that control the inhibition of type II dehydroquinase by (2R)-2-benzyl-3-dehydroquinic acids (2010), ChemMedChem, 5, 1726-1733.
[Paz 2011] Paz, S.; Tizon, L.; Otero, J.; Llamas-Saiz, A.; Fox, G.; Van Raaij, M.; Lamb, H.; Hawkins, A.; Lapthorn, A.; Castedo, L.; Gonzalez-Bello, C. Tetrahydrobenzothiophene derivatives: conformationally restricted inhibitors of type II dehydroquinase (2011), ChemMedChem, 6, 266-272.
[Tran 2010] Tran, A.; Cergol, K.; Britton, W.; Imran Bokhari, S.; Ibrahim, M.; Lapthorn, A.; Payne, R. Rapid assembly of potent type II dehydroquinase inhibitors via 'click' chemistry (2010), MedChemComm, 1, 271-275.
[Blanco 2014] Blanco, B.; Sedes, A.; Peon, A.; Otero, J.M.; van Raaij, M.J.; Thompson, P.; Hawkins, A.R.; Gonzalez-Bello, C. Exploring the water-binding pocket of the type II dehydroquinase enzyme in the structure-based design of inhibitors (2014), J. Med. Chem., 57, 3494-3510.
[Ratia 2014] Ratia, K.; Light, S.H.; Antanasijevic, A.; Anderson, W.F.; Caffrey, M.; Lavie, A. Discovery of selective inhibitors of the Clostridium difficile dehydroquinate dehydratase (2014), PLoS ONE, 9, e89356.
[Howard 2015] Howard, N.I.; Dias, M.V.; Peyrot, F.; Chen, L.; Schmidt, M.F.; Blundell, T.L.; Abell, C. Design and structural analysis of aromatic inhibitors of type II dehydroquinase from Mycobacterium tuberculosis (2015), ChemMedChem, 10, 116-133 .
[Peon 2017] Peon, A.; Robles, A.; Blanco, B.; Convertino, M.; Thompson, P.; Hawkins, A.R.; Caflisch, A.; Gonzalez-Bello, C. Reducing the flexibility of type II dehydroquinase for inhibition a fragment-based approach and molecular dynamics study (2017), ChemMedChem, 12, 1512-1524 .
[Petersen 2015] Petersen, G.O.; Saxena, S.; Renuka, J.; Soni, V.; Yogeeswari, P.; Santos, D.S.; Bizarro, C.V.; Sriram, D. Structure-based virtual screening as a tool for the identification of novel inhibitors against Mycobacterium tuberculosis 3-dehydroquinate dehydratase (2015), J. Mol. Graph. Model., 60, 124-131 .
[Tizon 2015] Tizon, L.; Maneiro, M.; Peon, A.; Otero, J.M.; Lence, E.; Poza, S.; van Raaij, M.J.; Thompson, P.; Hawkins, A.R.; Gonzalez-Bello, C. Irreversible covalent modification of type I dehydroquinase with a stable Schiff base (2015), Org. Biomol. Chem., 13, 706-716 .
[Cheung 2014] Cheung, V.W.; Xue, B.; Hernandez-Valladares, M.; Go, M.K.; Tung, A.; Aguda, A.H.; Robinson, R.C.; Yew, W.S. Identification of polyketide inhibitors targeting 3-dehydroquinate dehydratase in the shikimate pathway of Enterococcus faecalis (2014), PLoS ONE, 9, e103598 .
[Miranda 2021] Miranda, P.H.S.; Lourenco, E.M.G.; Morais, A.M.S.; de Oliveira, P.I.C.; Silverio, P.S.S.N.; Jordao, A.K.; Barbosa, E.G. Molecular modeling of a series of dehydroquinate dehydratase type II inhibitors of Mycobacterium tuberculosis and design of new binders (2021), Mol. Divers., 25, 1-12.